Equation: D-arabinose + ATP = D-arabinose 5-phosphate + ADP + H(+)
Left side:
- D-arabinose [D-arabinopyranose]: CHEBI:46994; formula C5H10O5, charge 0; SMILES OC1OC[C@@H](O)[C@@H](O)[C@@H]1O
- ATP [ATP(4−)]: CHEBI:30616; formula C10H12N5O13P3, charge -4; SMILES Nc1ncnc2c1ncn2[C@@H]1O[C@H](COP(=O)([O-])OP(=O)([O-])OP(=O)([O-])[O-])[C@@H](O)[C@H]1O
Right side:
- D-arabinose 5-phosphate [aldehydo-D-arabinose 5-phosphate(2−)]: CHEBI:57693; formula C5H9O8P, charge -2; SMILES O=C[C@@H](O)[C@H](O)[C@H](O)COP(=O)([O-])[O-]
- ADP [ADP(3−)]: CHEBI:456216; formula C10H12N5O10P2, charge -3; SMILES Nc1ncnc2c1ncn2[C@@H]1O[C@H](COP(=O)([O-])OP(=O)([O-])[O-])[C@@H](O)[C@H]1O
- H(+) [hydron]: CHEBI:15378; formula H, charge 1; SMILES [H+]
Reaction SMILES (left to right): OC1OC[C@@H](O)[C@@H](O)[C@@H]1O.NC1=NC=NC2=C1N=CN2[C@@H]1O[C@H](COP(=O)([O-])OP(=O)([O-])OP(=O)([O-])[O-])[C@@H](O)[C@H]1O>>[H]C(=O)[C@@H](O)[C@H](O)[C@H](O)COP(=O)([O-])[O-].NC1=NC=NC2=C1N=CN2[C@@H]1O[C@H](COP(=O)([O-])OP(=O)([O-])[O-])[C@@H](O)[C@H]1O.[H+]
Status: approved, chemically balanced.

Literature: PMID:13926593

Enzyme classification: EC 2.7.1.54, D-arabinokinase
Gene Ontology function: GO:0047814 D-arabinokinase activity
Cross-references: MetaCyc D-ARABINOKINASE-RXN; KEGG R01573
Rhea entry RHEA:24588.
